Pathway figure: Non-genomic mechanisms of thyroid hormones action in the brain
Paper: Thyroid Hormones in the Brain and Their Impact in Recovery Mechanisms After Stroke. Daniela Talhada, et al. Front Neurol. 2019;10:1103. PMC6814074, Figure 2
Text mining of the figure suggests these Homo sapiens genes: TH, MAPK1, MTOR, STAT3

Caption: Non-genomic mechanisms of thyroid hormones action in the brain. T3 can also modulate other genes not containing TRE, by non-genomic actions. (i) T3 complexed to TRβ1 in the cytoplasm interacts with p85α subunit of PI3K, resulting in phosphorylation and activation of PKB/Akt signal transduction pathway, mTOR and phosphorylation of p70S6K (–). (ii) T3 is able to bind to integrin αvβ3 S1 domain in plasma membranes and activates PI3K via Src kinase. T4 and T3 interact with integrin αvβ3 S2 domain and activate MAPK 1/2 signaling cascade, PLC and PKC (, , –). Subsequently, it results in an nuclear translocation of TRβ1 (), estrogen receptor α (), STAT1α, IFN-γ () and CoA protein Trip230 (). In addition, hormone activated MAPK 1/2 phosphorylates TRβ1 at Ser-142, leading to recruitment of CoA proteins (). (iii) T4 non-gnomically activates MAPK 1/2 in HeLa and CV-1 cultured cells (, ) and phosphorylation of p53 () and STAT3 (). (iv) T3 modulates Na+/H+ exchanger in myoblasts (); Na-K-ATPase activity in alveolar epithelial cells (–), embryonal hepatocytes () and synaptosomes (, ) through either the PI3K or MAPK pathways (, ) the Ca-ATPase activity in erythrocytes (), the sarcoplasmic reticulum in the heart () and in cerebrocortical synaptosomes (). (v) T4 and rT3 stimulate polymerization of actin components of the cytoskeleton neuronal and astrocyte cell cultures, through TH binding to an extranuclear truncated form of TRα1 (TRΔα1) (–). IFN-γ, interferon gamma; MAPK 1/2, mitogen-activated protein kinase 1/2; PLC, phospholipase C; PI3K, phosphatidylinositol 3-kinase; PK - protein kinase; mTOR – rapamycin; STAT - signal transducing and activator of transcription; TH, Thyroid hormones; TR, Thyroid hormone receptor; TRE, Thyroid response element; T4, 3,5,3′,5′-tetraiodo-L-thyronine; T3, 3,5,3′-triiodo-L-thyronine.
